Canonical Wnt pathway and the role of the LRP6 receptor
Deficient Wnt Signaling and Synaptic Vulnerability in Alzheimer’s Disease: Emerging Roles for the LRP6 Receptor. Johanna Buechler, et al. Front Synaptic Neurosci. 2018;10:38. PMC6218458, Figure 1

The canonical Wnt pathway and the role of the LRP6 receptor. The LRP6 receptor occupies a unique position within the canonical Wnt pathway as it is involved in both activation and blockade of the cascade. (A) The canonical Wnt cascade is activated by binding of secreted Wnt molecules to the Frizzled (Fz) receptor and LRP6 co-receptor at the cell surface. The formation of this complex leads to the recruitment of the scaffold protein Dishevelled (Dvl) and phosphorylation of the LRP6 C-tail by the kinases GSK3 and CK1. Cytoplasmic β-catenin accumulates and then translocates to the nucleus and activates Wnt target genes. (B) The secreted Wnt antagonist Dickkopf 1 (Dkk1) blocks Wnt signaling by binding to the LRP6 receptor, thereby preventing the formation of the Wnt-Fz-LRP6 complex. The cytoplasmic destruction complex containing Axin, APC, GSK3 and CK1 phosphorylates β-catenin, targeting it for proteasomal degradation. Wnt target genes remain repressed.

Candidate Homo sapiens genes, from OCR of the figure and alias matching: LRP6, DKK1, APC, CTNNB1
